Relations of Homo sapiens PLEKHB2 in Comparative Toxicogenomics Database, through Pathway Commons
Pathway Commons computed the links between genes from records about chemicals. Many just mean that two genes share a chemical or a treatment in the cited papers.

PLEKHB2 is affected by Aflatoxin B2 alpha [PMID 30157460]; Arsenic [PMID 32525701]; CGP 52608 [PMID 28238834]; Enterolactone [PMID 19167446]; Lactic Acid [PMID 30851411]; Resveratrol [PMID 23557933]; aflatoxin B1 [PMID 27153756]; aristolochic acid A [PMID 33212167]; benzo[a]pyrene [PMID 30157460]; benzo[a]pyrene diol epoxide I [PMID 20018196]; calcitriol [PMID 21592394]; cisplatin [PMID 24280081]; cobalt dichloride [PMID 19320972, 19376846]; copper(II) sulfate [PMID 19549813]; coumestrol [PMID 19167446]; cyclosporin A [PMID 20106945, 25562108]; doxorubicin [PMID 29803840]; phenobarbital [PMID 19159669]; testosterone [PMID 21592394]; trichostatin A [PMID 28542535]; uranium atom [PMID 15672453]; valproic acid [PMID 29154799].
PLEKHB2 is in a complex with RORA.